RHEA:26325: 5-pentadecatrienyl resorcinol O-methyltransferase

Enzyme classification: EC 2.1.1.n7, 5-pentadecatrienyl resorcinol O-methyltransferase
Equation: (8Z,11Z)-5-(pentadeca-8,11,14-trien-1-yl)resorcinol + S-adenosyl-L-methionine = (8Z,11Z)-5-(pentadeca- 8,11,14-trien-1-yl)resorcinol-3-methyl ether + S-adenosyl-L-homocysteine + H(+)
Participants:
- (8Z,11Z)-5-(pentadeca-8,11,14-trien-1-yl)resorcinol [5-(pentadeca-8,11,14-trien-1-yl)resorcinol]: CHEBI:52680; formula C21H30O2, charge 0; SMILES C=CC/C=C\C/C=C\CCCCCCCc1cc(O)cc(O)c1
- S-adenosyl-L-methionine [S-adenosyl-L-methionine zwitterion]: CHEBI:59789; formula C15H23N6O5S, charge 1; SMILES C[S+](CC[C@H]([NH3+])C(=O)[O-])C[C@H]1O[C@@H](n2cnc3c(N)ncnc32)[C@H](O)[C@@H]1O
- (8Z,11Z)-5-(pentadeca- 8,11,14-trien-1-yl)resorcinol-3-methyl ether [5-(pentadeca-8,11,14-trien-1-yl)resorcinol monomethyl ether]: CHEBI:52681; formula C22H32O2, charge 0; SMILES C=CC/C=C\C/C=C\CCCCCCCc1cc(O)cc(OC)c1
- S-adenosyl-L-homocysteine [S-adenosyl-L-homocysteine zwitterion]: CHEBI:57856; formula C14H20N6O5S, charge 0; SMILES Nc1ncnc2c1ncn2[C@@H]1O[C@H](CSCC[C@H]([NH3+])C(=O)[O-])[C@@H](O)[C@H]1O
- H(+) [hydron]: CHEBI:15378; formula H, charge 1; SMILES [H+]
Reaction SMILES (left to right): C=CC/C=C\C/C=C\CCCCCCCC1=CC(O)=CC(O)=C1.C[S+](CC[C@H]([NH3+])C(=O)[O-])C[C@H]1O[C@@H](N2C=NC3=C2N=CN=C3N)[C@H](O)[C@@H]1O>>C=CC/C=C\C/C=C\CCCCCCCC1=CC(OC)=CC(O)=C1.NC1=NC=NC2=C1N=CN2[C@@H]1O[C@H](CSCC[C@H]([NH3+])C(=O)[O-])[C@@H](O)[C@H]1O.[H+]
Status: approved, chemically balanced.
Gene Ontology function: GO:0102990 5-n-alk(en)ylresorcinol O-methyltransferase activity
Cross-references: MetaCyc RXN-9619

Enzymes curated in Swiss-Prot (1 proteins, 1 organisms):
- Sorghum bicolor (Sorghum) (Sorghum vulgare): OMT3, 5-pentadecatrienyl resorcinol O-methyltransferase (A8QW53; experimental; PMID:17998204)

Literature: PMID:17998204
